Organism: Homo sapiens

Complexes listed under this subunit:
- [this subunit] x4 [PDB; PDB:2wk6, PDB:2wk5, PDB:2j0f]

Subunit: TYMP